MNXR160381: Transport of 1-Arachidonoyl-Glycero-3-Phosphocholine

Reaction: 1-(5Z,8Z,11Z,14Z-eicosatetraenoyl)-sn-glycero-3-phosphocholine (MNXM167078) [side 1] + H(+) (MNXM1) [side 2] + ADP (MNXM40333) [side 2] + phosphate (MNXM9) [side 2] = 1-(5Z,8Z,11Z,14Z-eicosatetraenoyl)-sn-glycero-3-phosphocholine (MNXM167078) [side 2] + ATP (MNXM3) [side 2] + H2O (WATER) [side 2]
Mass and charge balanced. Transport between compartments.

The same reaction in each source database:
- BiGG PCHOLAR_HSABCt (Transport of 1-Arachidonoyl-Glycero-3-Phosphocholine): ADP C10H12N5O10P2 [cytosol] + H+ [cytosol] + Phosphate [cytosol] + 1-Arachidonoyl-Glycero-3-Phosphocholine [extracellular] = ATP C10H12N5O13P3 [cytosol] + H2O H2O [cytosol] + 1-Arachidonoyl-Glycero-3-Phosphocholine [cytosol]
